Organism: Homo sapiens

Regulation collected from pathway and interaction resources:
1. FOXP3 (Forkhead box protein P3) regulates transcription of [this gene product] [HTRIdb; PMID 20554955]

Intercellular roles and location: intracellular

Target: FKBP10
Identifier: Q96AY3
Protein name: Peptidyl-prolyl cis-trans isomerase FKBP10